glutarate(in) + 2-oxoglutarate(out) = glutarate(out) + 2-oxoglutarate(in)
Rhea reaction RHEA:71751

Left side:
- glutarate [glutarate(2−)] (inside): CHEBI:30921; formula C5H6O4, charge -2; SMILES O=C([O-])CCCC(=O)[O-]
- 2-oxoglutarate [2-oxoglutarate(2−)] (outside): CHEBI:16810; formula C5H4O5, charge -2; SMILES O=C([O-])CCC(=O)C(=O)[O-]
Right side:
- glutarate [glutarate(2−)] (outside): CHEBI:30921; formula C5H6O4, charge -2; SMILES O=C([O-])CCCC(=O)[O-]
- 2-oxoglutarate [2-oxoglutarate(2−)] (inside): CHEBI:16810; formula C5H4O5, charge -2; SMILES O=C([O-])CCC(=O)C(=O)[O-]
Reaction SMILES (left to right): O=C([O-])CCCC(=O)[O-].O=C([O-])CCC(=O)C(=O)[O-]>>O=C([O-])CCCC(=O)[O-].O=C([O-])CCC(=O)C(=O)[O-]
Status: approved, transport across a membrane, chemically balanced.

Enzymes curated in Swiss-Prot (13 proteins, 9 organisms):
- Homo sapiens (Human): SLC22A8, Organic anion transporter 3 (Q8TCC7; experimental; PMID:14586168); SLC25A21, Mitochondrial 2-oxodicarboxylate carrier (Q9BQT8; experimental; PMID:11083877)
- Bos taurus (Bovine): SLC25A21, Mitochondrial 2-oxodicarboxylate carrier (A0JN87; by similarity)
- Dictyostelium discoideum (Social amoeba): mcfT, Probable mitochondrial 2-oxodicarboxylate carrier (Q55GE2; by similarity)
- Macaca fascicularis (Crab-eating macaque) (Cynomolgus monkey): SLC22A8, Organic anion transporter 3 (Q4W8A2; by similarity)
- Mus musculus (Mouse): Slc22a8, Organic anion transporter 3 (O88909; by similarity); Slc25a21, Mitochondrial 2-oxodicarboxylate carrier (Q8BZ09; by similarity)
- Oryctolagus cuniculus (Rabbit): SLC22A8, Organic anion transporter 3 (Q8HY24; by similarity)
- Pongo abelii (Sumatran orangutan) (Pongo pygmaeus abelii): SLC22A8, Organic anion transporter 3 (Q5R9C4; by similarity); SLC25A21, Mitochondrial 2-oxodicarboxylate carrier (Q5RFB7; by similarity)
- Rattus norvegicus (Rat): Slc25a21, Mitochondrial 2-oxodicarboxylate carrier (Q99JD3; by similarity); Slc22a8, Organic anion transporter 3 (Q9R1U7; by similarity)
- Sus scrofa (Pig): SLC22A8, Organic anion transporter 3 (Q70BM6; by similarity)

Literature: PMID:11083877, PMID:14586168
